superpathway of demethylmenaquinol-8 biosynthesis I

Source: MetaCyc pathway diagram

Processes:
1. chorismate <=> isochorismate
   catalysed by: isochorismate synthase; salicylate synthase; DhbC; isochorismate synthase [chloroplast]; EntC; MenF (needs or is activated by Mg2+) (inhibited by N-ethylmaleimide, 2-mercaptoethanol, L-dithiothreitol); PchA; VibC; MenF
2. 2-oxoglutarate + isochorismate + H+ => CO2 + 2-succinyl-5-enolpyruvoyl-6-hydroxy-3-cyclohexene-1-carboxylate
   catalysed by: AT1G68890 [chloroplast]; MenD; MenD (needs or is activated by Mn2+, thiamine diphosphate, Mg2+) (inhibited by tetrahydrothiamine diphosphate); 2-succinyl-5-enolpyruvyl-6-hydroxy-3-cyclohexene-1-carboxylate synthase
3. 2-succinyl-5-enolpyruvoyl-6-hydroxy-3-cyclohexene-1-carboxylate => pyruvate + (1R,6R)-6-hydroxy-2-succinylcyclohexa-2,4-diene-1-carboxylate
   catalysed by: AT1G68890 [chloroplast]; MenH
4. (1R,6R)-6-hydroxy-2-succinylcyclohexa-2,4-diene-1-carboxylate => H2O + 2-succinylbenzoate
   catalysed by: MenC; AT1G68890 [chloroplast]; O-succinylbenzoate synthase
5. 2-succinylbenzoate + ATP + coenzyme A => AMP + diphosphate + 4-(2'-carboxyphenyl)-4-oxobutyryl-CoA
   catalysed by: MenE (needs or is activated by Mg2+) (inhibited by Hg2+, diethylpyrocarbonate, Fe2+); MenE; O-succinylbenzoate-CoA ligase
6. 4-(2'-carboxyphenyl)-4-oxobutyryl-CoA + H+ => 1,4-dihydroxy-2-naphthoyl-CoA + H2O
   catalysed by: MenB; MenB (needs or is activated by hydrogencarbonate) (inhibited by nitrate, 1,4-dihydroxy-2-naphthoyl-CoA)
7. 1,4-dihydroxy-2-naphthoyl-CoA + H2O => H+ + coenzyme A + 2-carboxy-1,4-naphthoquinol
   catalysed by: 1,4-dihydroxy-2-naphthoyl-CoA hydrolase; AT1G68890 [chloroplast]; DHNA-CoA thioesterase [peroxisome]; MenI
8. 5 IPP + (2E,6E)-farnesyl diphosphate => all-trans-octaprenyl diphosphate + 5 diphosphate
   catalysed by: solanesyl diphosphate synthase; IspB
9. all-trans-octaprenyl diphosphate + H+ + 2-carboxy-1,4-naphthoquinol => diphosphate + demethylmenaquinol-8 + CO2
   catalysed by: MenA [plasma membrane]

Identifier: PWY-5861
